vwf proteolysis enabled by adamts13 Drer
GO-CAM causal activity model. Organism: Danio rerio.
Gene products: adamts13, vwf

Activities:
1. peptidase activity, enabled by adamts13 [direct assay: PMID 31753928]
   part of: proteolysis (input vwf) [PMID 31753928]